Reaction: 4-Hydroxy-2-oxoglutarate <-> Pyruvate + Glyoxylate (SABIO-RK)

Bos taurus: 4-hydroxy-2-oxoglutarate aldolase (EC 4.1.3.16), HOGA1 (Q0P5I5). Source: 2-Keto-4-hydroxyglutarate aldolase: purification and characterization of the homogeneous enzyme from bovine kidney (PMID 1587831).
  4-Hydroxy-2-oxoglutarate => Glyoxylate + Pyruvate; tissue kidney; rate law Michaelis-Menten; pH 8.3, 37 °C; concentration(unknown compound) 0.0013 mg/ml, Vmax 0.0001783 mol s^-1 g^-1, Km(4-Hydroxy-2-oxoglutarate) 2.6e-05 M
Pseudomonas putida: 4-hydroxy-4-methyl-2-oxoglutarate aldolase (EC 4.1.3.17), Pput_1361 (A5W059). Source: Structural and kinetic characterization of 4-hydroxy-4-methyl-2-oxoglutarate/4-carboxy-4-hydroxy-2-oxoadipate aldolase, a protocatechuate degradation enzyme evolutionarily convergent with the HpaI and DmpG pyruvate aldolases (PMID 20843800).
  4-Hydroxy-2-oxoglutarate => Pyruvate + Glyoxylate; cofactor Mg2+; rate law Michaelis-Menten; recombinant; pH 8, 25 °C; kcat 0.058 ± 0.002 s^-1, concentration(4-Hydroxy-2-oxoglutarate) 0 to 0.002 M, concentration(Mg2+) 0.001 M, kcat/Km(4-Hydroxy-2-oxoglutarate) 380 M^-1 s^-1, Km(4-Hydroxy-2-oxoglutarate) 0.00015 ± 2e-05 M
  4-Hydroxy-2-oxoglutarate => Glyoxylate + Pyruvate; cofactor Mn2+; rate law Michaelis-Menten; recombinant; pH 8, 25 °C; Km(4-Hydroxy-2-oxoglutarate) 7.1e-05 ± 3e-06 M, concentration(Mn2+) 0.001 M, kcat 0.25 ± 0.003 s^-1, concentration(4-Hydroxy-2-oxoglutarate) 0 to 0.002 M, kcat/Km(4-Hydroxy-2-oxoglutarate) 3500 M^-1 s^-1